Reaction: 3'-ketopalatinose (MNXM1559472) + a reduced two electron carrier (MNXM36) = 6-O-alpha-D-glucopyranosyl-beta-D-fructofuranose (MNXM731238) + Acceptor (MNXM8975)
Not balanced or not checked.
Compounds:
- 3'-ketopalatinose (MNXM1559472; metacycM:3-Ketopalatinose), C12H20O11, charge 0, SMILES O=C1[C@@H](O)[C@@H](OC[C@H]2OC(O)(CO)[C@@H](O)[C@@H]2O)O[C@H](CO)[C@H]1O
- a reduced two electron carrier (MNXM36; metacycM:Donor-H2), H4*, charge 0, SMILES [H][*]([H])([H])[H]
- 6-O-alpha-D-glucopyranosyl-beta-D-fructofuranose (MNXM731238; chebi:47999), C12H22O11, charge 0, SMILES OC[C@H]1O[C@H](OC[C@H]2O[C@](O)(CO)[C@@H](O)[C@@H]2O)[C@H](O)[C@@H](O)[C@@H]1O
- Acceptor (MNXM8975; keggC:C00028)

The same reaction in each source database:
- MetaCyc: palatinose + an oxidized electron carrier => 3'-ketopalatinose + a reduced two electron carrier

Names: glucoside 3-dehydrogenase (acceptor)
EC numbers: 1.1.99.13 (glucoside 3-dehydrogenase (acceptor))
Source identifiers: MetaCyc RXN-22808
MetaNetX MNXR199557
